Relations of Homo sapiens SYN3 in Comparative Toxicogenomics Database, through Pathway Commons
This database curates links between chemicals and genes. Its gene-to-gene pairs are inferred by rule, often only because both genes are linked to the same chemical, so the cited papers may not show a direct effect.

SYN3 has its expression controlled by PON1 [PMID 21673326].
SYN3 is affected by 2-palmitoylglycerol [PMID 37199045]; 4,4'-sulfonyldiphenol [PMID 30616060]; Aflatoxin B2 alpha [PMID 30157460]; Arsenic Trioxide [PMID 15761015]; Resveratrol [PMID 23557933]; aflatoxin B1 [PMID 27153756, 30157460]; aristolochic acid A [PMID 33212167]; arsenite(3-) [PMID 23974009]; benzo[a]pyrene [PMID 27901495, 30157460]; benzo[e]pyrene [PMID 30157460]; bis(2-ethylhexyl) phthalate [PMID 31163220]; bisphenol A [PMID 31601247]; dicrotophos [PMID 28302478]; methapyrilene [PMID 30157460]; sodium arsenite [PMID 12760830, 28589171, 37682722]; valproic acid [PMID 29154799].